EC 5.5.1.12: copalyl diphosphate synthase (BRENDA) (part 1 of 2)
Reaction: geranylgeranyl diphosphate = (+)-copalyl diphosphate
Class: Isomerases > Intramolecular lyases > Intramolecular lyases (only sub-subclass identified to date)
Synonyms: (-)-abietadiene synthase, abietadiene cyclase, abietadiene synthase, AGAS, BDTC, bifunctional diterpene cyclase, bifunctional LAS-type diTPS, class II diterpene synthase, class II diTPS, cyclase, abietadiene, ISO, isopimaradiene synthase-type diTPS, LAS, LAS1, levopimaradiene/abietadiene synthase-type diTPS, TPS2
BRENDA pathways: diterpene phytoalexins precursors biosynthesis
KEGG pathways: Biosynthesis of secondary metabolites; Diterpenoid biosynthesis
MetaCyc pathways: abietic acid biosynthesis; carnosate bioynthesis; dehydroabietic acid biosynthesis; diterpene phytoalexins precursors biosynthesis; dolabralexins biosynthesis; ent-kaurene biosynthesis I; isopimaric acid biosynthesis; kauralexin biosynthesis; levopimaric acid biosynthesis; neoabietic acid biosynthesis; palustric acid biosynthesis; platensimycin biosynthesis

Protein:
- Abies grandis, Pinus contorta, Cucurbita maxima, Fusarium fujikuroi [LeFever 1994, Ravn 1998, Ravn 2000, Peters 2000, Peters 2001, Peters 2002a, Peters 2002b, Ravn 2002, Peters 2003, Smith 1998, Tudzynski 1998, Zhou 2009]
- contains 18 different amino acid sequence of copalyl diphosphate synthase, CPS; Salvia miltiorrhiza [Li 2015]
- CPS1 (A0A0A7AN31), A0A0A7ANT1; Salvia miltiorrhiza f. alba, Salvia miltiorrhiza f. alba bh2-7 [Cui 2015]
- CPS1 (B8PQ84); Salvia miltiorrhiza [Schulte 2018]
- CPS1 (W8QQT6); Salvia rosmarinus [Brueckner 2014]
- CPS3 (A0A075FA51); Marrubium vulgare [Zerbe 2014]
- MDS (G9MAN7); Selaginella moellendorffii [Sugai 2011]
- TPS-ISO (H8ZM71); Abies balsamea [Zerbe 2012]
- TPS-ISO (Q675L5); Picea abies [Gnanasekaran 2015]
- TPS-LAS (Q675L4); Picea abies [Ignea 2015]
- TPS-LAS1 (M4HXU6) (LAS1); Pinus banksiana [Hall 2013]
- TPS-mdiTPS1 (M4HXW7) (class II diTPS); Pinus contorta [Hall 2013]

Natural substrates and products:
- abietadiene synthase (PaLAS) is a bifunctional terpene synthase that catalyzes both class I and class II reactions, i.e. formation of (+)-copalyl diphosphate from geranylgeranyl diphosphate (EC 5.5.1.12, class II diTPS), and formation of abieta-8(14),12-diene from (+)-copalyl diphosphate (cf. EC 4.2.3.32, class I diTPS); Picea abies [Ignea 2015]
- gymnosperm diterpene synthases of diterpene resin acid biosynthesis are bifunctional enzymes that catalyze the initial bicyclization of geranylgeranyl diphosphate followed by rearrangement of a (+)-copalyl diphosphate intermediate at two discrete class II and class I active sites. The bifunctional jack pine and lodgepole pine LAS enzymes demonstrated that the class I active sites of monofunctional proteins can use the (+)-copalyl diphosphate intermediate produced by the class II active site of the bifunctional enzymes, overview; Pinus banksiana, Pinus contorta [Hall 2013]
- geranylgeranyl diphosphate -> (+)-copalyl diphosphate; Abies grandis, Pinus contorta, Cucurbita maxima, Fusarium fujikuroi, Pinus banksiana, Picea abies [LeFever 1994, Ravn 1998, Ravn 2000, Peters 2000, Peters 2001, Peters 2002a, Peters 2002b, Ravn 2002, Peters 2003, Smith 1998, Tudzynski 1998, Hall 2013, Gnanasekaran 2015, Ignea 2015]
- geranylgeranyl diphosphate <=> (+)-copalyl diphosphate; Salvia rosmarinus, Marrubium vulgare, Salvia miltiorrhiza f. alba, Salvia miltiorrhiza f. alba bh2-7, Salvia miltiorrhiza [Brueckner 2014, Zerbe 2014, Cui 2015, Schulte 2018, Li 2015]
- geranylgeranyl diphosphate <=> copalyl diphosphate (class II terpene synthase reaction); Abies grandis [Zhou 2009]

Substrates and products:
- bifunctional enzyme that catalyzes two sequential cyclizations of geranylgeranyl diphosphate to isopimara-7,15-diene; Abies balsamea [Zerbe 2012]
- miltiradiene synthesis reaction with geranylgeranyl diphosphate to miltiradiene, EC 4.2.3.131, via (+)-copalyl diphosphate intermediate, not ent-copalyl diphosphate. The enzyme catalyzes the successive two-step type-B (protonation-initiated cyclization) and type-A (ionization-initiated cyclization) reactions of geranylgeranyl diphosphate. The two aspartate-rich motifs, 389DIDD and 611DDLMD, that are required for the type-B and type-A cyclization reactions, respectively. Product analysis by GC-MS and NMR spectroscopy; Selaginella moellendorffii [Sugai 2011]
- the bifunctional diterpene synthase isopimara-7, 15-diene synthase (diTPS-ISO) catalyzes the cyclization of geranylgeranyl diphosphate to (+)-copalyl diphosphate and the formation of isopimara-7,15-diene from (+)-copalyl diphosphate (cf. EC 4.2.3.44). Compound identification and quantification by GC-MS analysis; Picea abies [Gnanasekaran 2015]
- the enzyme shows substrate specificity, reaction product analysis by GC-MS. MvCPS3 does not produce ent-CPP, reaction of EC 5.5.1.13; Marrubium vulgare [Zerbe 2014]
- farnesyl diphosphate -> (E)-beta-farnesene; Abies grandis [Peters 2000]
- geranylgeranyl diphosphate -> (+)-copalyl diphosphate; Abies balsamea [Zerbe 2012]
- geranylgeranyl diphosphate -> (+)-copalyl diphosphate (BDTC-like enzyme, miltiradiene synthase converts geranylgeranyl diphosphate to a diterpene hydrocarbon product with a molecular mass of 272 Da. Mutation in the type-B active motif of BDTC-like enzyme miltiradiene synthase, D611G/D612G, abolishes the cyclase activity, whereas (+)-copalyl diphosphate, the reaction intermediate from the conversion of geranylgeranyl diphosphate to the hydrocarbon product, rescues the cyclase activity of the mutant to form a diterpene hydrocarbon. Another mutant lacking type-A activity, D391G/D392G, accumulates copalyl diphosphate as the reaction intermediate); Selaginella moellendorffii [Sugai 2011]
- geranylgeranyl diphosphate -> (-)-abietadiene + ?; Abies grandis [Ravn 1998]

Metals and ions:
- Fe2+; Abies grandis, Pinus contorta [LeFever 1994]
- K+ (100 mM included in assay medium); Abies grandis [Zhou 2009]
- Mg2+ (10 mM selectively enabled the conversion of copalyl diphosphate); Abies grandis [Peters 2002a]
- Mg2+ (maximal activity at 2.5 mM); Abies grandis, Pinus contorta [LeFever 1994]
- Mg2+ (required); Picea abies [Gnanasekaran 2015, Ignea 2015]
- Mg2+ (terpene synthases (TPS) require divalent metal ion co-factors, typically magnesium); Abies grandis [Zhou 2009]
- Mn2+; Abies grandis, Pinus contorta [LeFever 1994]

Inhibitors (-):
- (13alpha)-N,13-dimethylpodocarp-8(14)-en-13-aminium chloride; Abies grandis [Peters 2002b]
- 14,15-dihydro-15-aza-geranylgeranyl diphosphate; Abies grandis [Peters 2002a]
- 14,15-dihydro-15-azageranylgeranyl diphosphate; Abies grandis [Peters 2001]
- diethyl dicarbonate; Abies grandis, Pinus contorta [LeFever 1994]
- Fe2+ (at concentrations about 0.1 mM); Abies grandis, Pinus contorta [LeFever 1994]
- geranylgeranyl diphosphate; Abies grandis [Peters 2001, Peters 2002a]
- geranylgeranyl diphosphate (substrate inhibition); Abies grandis [Peters 2000]
- Mn2+ (at concentrations about 0.1 mM); Abies grandis, Pinus contorta [LeFever 1994]
- p-hydroxymercuribenzoate; Abies grandis [LeFever 1994]

KM:
- 0.0004 mM for geranylgeranyl diphosphate (W358A); Abies grandis [Peters 2002a]
- 0.0006 mM for geranylgeranyl diphosphate (D405N); Abies grandis [Peters 2002a]
- 0.0008 mM for geranylgeranyl diphosphate (D361A); Abies grandis [Peters 2002a]
- 0.001 mM for geranylgeranyl diphosphate (D402A, D402E, D405E, R454A); Abies grandis [Peters 2002a]
- 0.0012 mM for geranylgeranyl diphosphate (wild-type); Abies grandis [Zhou 2009]
- 0.0015 mM for geranylgeranyl diphosphate (mutant T769G); Abies grandis [Zhou 2009]
- 0.0015 mM for geranylgeranyl diphosphate (mutant T769S); Abies grandis [Zhou 2009]
- 0.002 mM for geranylgeranyl diphosphate (E499A, R411A, R365A); Abies grandis [Peters 2002a]
- 0.003 mM for geranylgeranyl diphosphate; Abies grandis [Peters 2000, Peters 2001]
- 0.003 mM for geranylgeranyl diphosphate (wild-type, D405A, Y520A); Abies grandis [Peters 2002a]
- 0.007 mM for geranylgeranyl diphosphate (D404A); Abies grandis [Peters 2002a]
- for geranylgeranyl diphosphate (mutant T769A, value not determined); Abies grandis [Zhou 2009]

kcat:
- 0.003 s-1 for geranylgeranyl diphosphate (mutant T769G); Abies grandis [Zhou 2009]
- 0.02 s-1 for farnesyl diphosphate; Abies grandis [Peters 2000]
- 0.03 s-1 for geranylgeranyl diphosphate (mutant T769S); Abies grandis [Zhou 2009]
- 0.1 s-1 for geranylgeranyl diphosphate (D405N, Y520A); Abies grandis [Peters 2002a]
- 0.2 s-1 for geranylgeranyl diphosphate (D402N, R365A, R454A); Abies grandis [Peters 2002a]
- 0.4 s-1 for geranylgeranyl diphosphate (wild-type); Abies grandis [Zhou 2009]
- 0.5 s-1 for geranylgeranyl diphosphate (R411A); Abies grandis [Peters 2002a]
- 0.75 s-1 for geranylgeranyl diphosphate; Abies grandis [Peters 2000]
- 2.2 s-1 for geranylgeranyl diphosphate; Abies grandis [Peters 2001, Peters 2002a]
- for geranylgeranyl diphosphate (mutant T769A, value below 10000); Abies grandis [Zhou 2009]

Specific activity:
- 0.0214 µmol/min/mg; Abies grandis [LeFever 1994]

Function:
- class II diterpene cyclases (DTCs) utilize a general acid-base catalyzed cyclo-isomerization reaction to produce various stereoisomers of the eponymous labdaenyl carbocation intermediate, which can then undergo rearrangement and/or the addition of water prior to terminating deprotonation. Identification of the pair of residues that cooperatively serves as the catalytic base in the DTCs producing ent-copalyl diphosphate (CPP) required for gibberellin phytohormone biosynthesis in all vascular plants, overview; Salvia miltiorrhiza [Schulte 2018]
- enzyme CPS3 contains a DIDD functional motif; Marrubium vulgare [Zerbe 2014]
- enzyme structure by two-dimensional and three-dimensional NMR; Selaginella moellendorffii [Sugai 2011]
- enzyme structure homology analysis; Salvia miltiorrhiza [Li 2015]
- metabolomic profiling, and homology modeling and molecular docking; Salvia miltiorrhiza f. alba [Cui 2015]
- evolution (diterpene synthases transcriptome analysis of Marrubium vulgare leaves, overview. CPS3 is a class II diterpene synthase, phylogenetic analysis); Marrubium vulgare [Zerbe 2014]
- evolution (the bifunctional enzyme belongs to the class I and II diterpene synthases); Picea abies [Ignea 2015]
- evolution (the enzyme belongs to the class II diterpene synthases, phylogenetic tree, diterpene biosynthesis in gymnosperms, overview); Pinus banksiana, Pinus contorta [Hall 2013]
- evolution (the enzyme belongs to the diterpene synthase family); Salvia miltiorrhiza f. alba [Cui 2015]
- evolution (the enzyme is a class II diterpene cyclase); Salvia miltiorrhiza [Schulte 2018]
- malfunction (changing two adjacent residues that seem to serve as the catalytic base in the normal CPP synthase from Salvia miltiorrhiza (SmCPS) to the residues found in the closely related perigrinol diphosphate synthase from Marrubium vulgare (MvPPS), which produces a partially rearranged and hydroxylated product derived from the distinct syn stereoisomer of labdaenyl intermediate, alters the product outcome, cf. EC 5.5.1.14. Specifically, the relevant SmCPS:H315N/T316V double mutant produces terpentedienyl diphosphate, which is derived from complete substituent rearrangement of syn rather than normal labdaenyl intermediate. Alteration of the residues that normally serve as the catalytic base can impact stereocontrol); Salvia miltiorrhiza [Schulte 2018]
- metabolism (bifunctional class I/II PcLAS1 and PbLAS1 enzymes can supply (+)-copalyl diphosphate for the Monofunctional class I enzymes); Pinus banksiana [Hall 2013]
- metabolism (bifunctional diterpene cyclases are involved in hormone and defense compound biosyntheses in bryophytes and gymnosperms, respectively); Selaginella moellendorffii [Sugai 2011]
- metabolism (several stereoisomers of copalyl diphosphate (CDP) are found, among which the most common is ent-CDP, the precursor of gibberellins. Other isomers are syn-CDP and normal-CDP, the latter being utilized for the biosynthesis of diterpene resin acids in Gymnosperms and abietane-type tanshinones in Salvia miltiorrhiza. The second step of the cyclization is initiated through the formation of a carbocation upon ionization of the diphosphate linkage of CDP. This is catalyzed by class I terpene synthases which can transform CDP into a variety of polycyclic diterpenoids. By analogy to other labdane-type diterpenoids, the biosynthesis of the diterpene precursor of the carnosic acid pathway in rosemary proceeds in two sequential steps catalyzed by two distinct enzymes. The first is a class II TPS enzyme, CPS1, that yields normal CDP, which then is converted to miltiradiene by a KSL enzyme, miltiradiene synthase, EC 4.2.3.131, which apears in two isoforms, RoKSL1 and RoKSL2, in Rosmarinus officinalis. Hypothetical biosynthetic pathway of carnosic acid and carnosol produced in Rosmarinus officinalis, overview); Salvia rosmarinus [Brueckner 2014]
- metabolism (the bifunctional diterpene synthase, isopimara-7, 15-diene synthase (diTPS-ISO) and a multifunctional cytochrome P450, CYP720B4 perform the biosynthesis of isopimaric acid. The diterpene synthase converts geranylgeranyl diphosphate (GGPP) to the tricyclic diterpene isopimara-7,15-diene (isopimaradiene) via formation of (+)-copalyl diphosphate. In three subsequent oxygenation reactions, the endoplasmic reticulum-associated enzyme CYP720B4 catalyzes the conversion of isopimaradiene into isopimaric acid, pathway overview); Picea abies [Gnanasekaran 2015]
- physiological function (the chloroplastidic bifunctional diterpene synthase, isopimara-7,15-diene synthase (diTPS-ISO) from Picea abies and a cytosolic multifunctional cytochrome P450 (CYP720B4, UniProt ID E5FA70) from Picea sitchensis, which is associated to the endoplasmic reticulum. The diterpene synthase diTPS-ISO converts geranylgeranyl diphosphate (GGPP) to the tricyclic diterpene isopimara-7,15-diene (isopimaradiene)); Picea abies [Gnanasekaran 2015]

Localisation:
- chloroplast; Abies balsamea, Picea abies [Zerbe 2012, Gnanasekaran 2015]
- chloroplast (the enzyme sequence seems to contain a chloroplast transit peptide, but no other signal sequence or transmembrane domain); Salvia miltiorrhiza [Li 2015]
- plastid; Cucurbita maxima [Smith 1998]
- soluble; Abies grandis [Peters 2000]

Source tissue:
- quantitative RT-PCR expression analysis on whole leaves shows that RoCPS1 is preferentially expressed in in trichomes from young leaves; Salvia rosmarinus [Brueckner 2014]
- transcript levels of MvCPS3 are 28fold higher in leaves compared with flowers; Marrubium vulgare [Zerbe 2014]
- cell culture; Abies grandis [Zhou 2009]
- flower (very low expression level of CPS3); Marrubium vulgare [Zerbe 2014]
- glandular trichome; Salvia rosmarinus [Brueckner 2014]
- leaf; Picea abies [Gnanasekaran 2015]
- leaf (high expression level of CPS3); Marrubium vulgare [Zerbe 2014]
- leaf (young and old); Salvia rosmarinus [Brueckner 2014]
- rhizome; Salvia miltiorrhiza [Li 2015]
- root; Salvia miltiorrhiza [Li 2015]
- seed; Cucurbita maxima [Smith 1998]

Post-translational modification:
- the enzyme sequence seems to contain a chloroplast transit peptide, but no other signal sequence or transmembrane domain; Salvia miltiorrhiza [Li 2015]

Variants:
- knockdown of SmCPS1 by RNAi; Salvia miltiorrhiza f. alba [Cui 2015]
- transient heterologous expression of the isopimaric acid pathway in Nicotiana benthamiana. Expressing DXS and GGPPs from Plectranthus barbatus in Nicotiana benthamiana are efficient in boosting diterpenoid levels compared to coexpression of the Nicotiana endogenous DXS and GGPPs genes, which have no effect on boosting diterpenoid level. Pigment analysis of infiltrated leaves, overview; Picea abies [Gnanasekaran 2015]
- using a combination of protein and genetic engineering, significant improvements in the production of sclareol and several other isoprenoids is achieved, including cis-abienol, abietadiene, and beta-carotene. Recombinant expression of enzyme PaLAS in Saccharomyces cerevisiae AM94 cells, coexpression with different Saccharomyces cerevisiae farnesyl diphosphate synthase ERG20 variants increases diterpene yields by up to 15fold compared to expression of the Cistus creticus GGPPS; Picea abies [Ignea 2015]
- D361A (lower turnover with geranylgeranyl diphosphate than wild-type); Abies grandis [Peters 2002a]
- D391G/D392G (site-directed mutagenesis of DIDD motif residues, the mutant lacks type-B activity); Selaginella moellendorffii [Sugai 2011]
- D402A (lower turnover with geranylgeranyl diphosphate than wild-type); Abies grandis [Peters 2002a]
- D402E (lower turnover with geranylgeranyl diphosphate than wild-type); Abies grandis [Peters 2002a]
- D402N (lower turnover with geranylgeranyl diphosphate than wild-type); Abies grandis [Peters 2002a]
- D404A; Abies grandis [Peters 2002a]
- D404A (unreactive with geranylgeranyl diphosphate); Abies grandis [Peters 2001]
- D404E (lower turnover with geranylgeranyl diphosphate than wild-type); Abies grandis [Peters 2002a]
- D404N (lower turnover with geranylgeranyl diphosphate than wild-type); Abies grandis [Peters 2002a]
- D405A (lower turnover with geranylgeranyl diphosphate than wild-type); Abies grandis [Peters 2002a]
- D405E (lower turnover with geranylgeranyl diphosphate than wild-type); Abies grandis [Peters 2002a]
- D405N (lower turnover with geranylgeranyl diphosphate than wild-type); Abies grandis [Peters 2002a]
- D611G/D612G (site-directed mutagenesis of DDLMD motif residues, the mutant lacks type-A cyclase activity); Selaginella moellendorffii [Sugai 2011]
- D621A; Abies grandis [Peters 2002b]
- D621A (eliminates class I activity); Abies grandis [Zhou 2009]
- D621A (unreactive with (+)-copalyl diphosphate); Abies grandis [Peters 2001]
- D625A (no effect on geranylgeranyl diphosphate reaction, but lower turnover with copalyl diphosphate than wild-type); Abies grandis [Peters 2002b]
- D766A (no effect on geranylgeranyl diphosphate reaction, but lower turnover with copalyl diphosphate than wild-type); Abies grandis [Peters 2002b]
- D845A (no effect on geranylgeranyl diphosphate reaction, but lower turnover with copalyl diphosphate than wild-type); Abies grandis [Peters 2002b]
- DELTA:107-868 (lower turnover with copalyl diphosphate than wild-type); Abies grandis [Peters 2003]
- DELTA:85-849 (no turnover with copalyl diphosphate); Abies grandis [Peters 2003]
- E499A (lower turnover with geranylgeranyl diphosphate than wild-type); Abies grandis [Peters 2002a]
- E589A (no effect on geranylgeranyl diphosphate reaction, but lower turnover with copalyl diphosphate than wild-type); Abies grandis [Peters 2002b]
- E699A (no effect on geranylgeranyl diphosphate reaction, but lower turnover with copalyl diphosphate than wild-type); Abies grandis [Peters 2002b]
- E773A (no effect on geranylgeranyl diphosphate reaction, but lower turnover with copalyl diphosphate than wild-type); Abies grandis [Peters 2002b]
- E778A (no effect on geranylgeranyl diphosphate reaction, but lower turnover with copalyl diphosphate than wild-type); Abies grandis [Peters 2002b]
- H315N/T316V (site-directed mutagenesis, the double mutant produces terpentedienyl diphosphate, which is derived from complete substituent rearrangement of syn rather than normal labdaenyl intermediate. Alteration of the residues that normally serve as the catalytic base can impact stereocontrol); Salvia miltiorrhiza [Schulte 2018]
- N765A (no effect on geranylgeranyl diphosphate reaction, but lower turnover with copalyl diphosphate than wild-type); Abies grandis [Peters 2002b]
- R365A (lower turnover with geranylgeranyl diphosphate than wild-type); Abies grandis [Peters 2002a]
- R411A (lower turnover with geranylgeranyl diphosphate than wild-type); Abies grandis [Peters 2002a]
- R454A (lower turnover with geranylgeranyl diphosphate than wild-type); Abies grandis [Peters 2002a]
- R584A (no effect on geranylgeranyl diphosphate reaction, but lower turnover with copalyl diphosphate than wild-type); Abies grandis [Peters 2002b]
- R586A (no effect on geranylgeranyl diphosphate reaction, but lower turnover with copalyl diphosphate than wild-type); Abies grandis [Peters 2002b]
- R762A (no effect on geranylgeranyl diphosphate reaction, but lower turnover with copalyl diphosphate than wild-type); Abies grandis [Peters 2002b]
- rAS:D96A (nearly the same turnover with copalyl diphosphate like wild-type); Abies grandis [Peters 2003]
- rAS:K86A/R87A (lower turnover with copalyl diphosphate than wild-type); Abies grandis [Peters 2003]
- S721A (no effect on geranylgeranyl diphosphate reaction, but lower turnover with copalyl diphosphate than wild-type); Abies grandis [Peters 2002b]
- T617A (no effect on geranylgeranyl diphosphate reaction, but lower turnover with copalyl diphosphate than wild-type); Abies grandis [Peters 2002b]
- T769A (enzyme activity); Abies grandis [Zhou 2009]
- T769A (no effect on geranylgeranyl diphosphate reaction, but lower turnover with copalyl diphosphate than wild-type); Abies grandis [Peters 2002b]
- T769G (enzyme activity); Abies grandis [Zhou 2009]
- T769S (enzyme activity); Abies grandis [Zhou 2009]
- T848A (no effect on geranylgeranyl diphosphate reaction, but lower turnover with copalyl diphosphate than wild-type); Abies grandis [Peters 2002b]
- W358A (lower turnover with geranylgeranyl diphosphate than wild-type); Abies grandis [Peters 2002a]
- Y520A (lower turnover with geranylgeranyl diphosphate than wild-type); Abies grandis [Peters 2002a]
- Y841F (no effect on geranylgeranyl diphosphate reaction, but lower turnover with copalyl diphosphate than wild-type); Abies grandis [Peters 2002b]

Subunits:
- secondary and tertiary structures of 18 different copalyl diphosphate synthases in Salvia miltiorrhiza. The main secondary structures are alpha-helix and random coil. Enzyme structure homology analysis; Salvia miltiorrhiza [Li 2015]
- x * 91610, about, sequence calculation; Salvia miltiorrhiza [Li 2015]
- monomer; Abies grandis [Peters 2000, Peters 2001]
- monomer (1 * 80000, SDS-PAGE); Abies grandis, Pinus contorta [LeFever 1994]

Molecular weight:
- 80000 Da; Abies grandis, Pinus contorta [Ravn 1998, Peters 2000]
- 80000 Da (gel filtration); Abies grandis, Pinus contorta [LeFever 1994]
- 90000 Da (gel filtration); Abies grandis [Peters 2001]

pH optimum:
- 7.2 (assay at); Abies grandis [Zhou 2009]
- 7.2 (with geranylgeranyl diphosphate as substrate); Abies grandis [Peters 2002a]
- 7.5 (assay at); Selaginella moellendorffii [Sugai 2011]
- 8 (assay at); Salvia miltiorrhiza f. alba [Cui 2015]

Temperature optimum:
- 25 °C (assay at); Salvia miltiorrhiza f. alba [Cui 2015]
- 28 °C (assay at); Selaginella moellendorffii [Sugai 2011]
- 30 °C (assay at); Abies grandis [Zhou 2009]

pI:
- 5.87 (sequence calculation); Salvia miltiorrhiza [Li 2015]

Cloning:
- DNA and amino acid sequence determination and analysis of 18 different amino acid sequence of copalyl diphosphate synthase, CPS, phylogenetic analysis and tree; Salvia miltiorrhiza [Li 2015]
- expression in Escherichia coli; Abies grandis, Cucurbita maxima [Ravn 1998, Ravn 2000, Peters 2000, Peters 2001, Peters 2002a, Peters 2002b, Peters 2003, Smith 1998]
- expression of His-tagged enzyme in Escherichia coli; Pinus banksiana, Pinus contorta [Hall 2013]
- functional expression of Picea abies isopimara-7,15-diene synthase (diTPS-ISO) in Nicotiana benthamiana leaves via Agrobacterium tumefaciens transfection method, coexpression with a multifunctional cytochrome P450 (CYP720B4) from Picea sitchensis, subcloning in Escherichia coli strain NEB10beta; Picea abies [Gnanasekaran 2015]
- gene CPS1, phylogenetic analysis and tree, functional recombinant expression in Saccharomyces cerevisiae strain AM113, with co-overexpressing of GGDPS1 from Cistus creticus, and Nicotiana benthamiana, heterologous expression of the RoCPS1 protein in Escherichia coli fails; Salvia rosmarinus [Brueckner 2014]
- gene CPS3, phylogenetic analysis and tree, quantitative expression analysis, functional expression of MvCPS3 alone or with MvELS (multifunctional betaalpha-domain class I diterpene synthase) or MvEKS (ent-kaurene synthase) in engineered Nicotiana benthamiana; Marrubium vulgare [Zerbe 2014]
- gene SmCPS1, phylogenetic analysis, a 289-bp gene-specific sequence including the 3' UTR of SmCPS1 is amplified by PCR using cDNA as a template and then cloned into the pK7GWIWG (II) binary, then introduced into Agrobacterium tumefaciens strain EHA105 by electroporation for ransformation of leaf explants from Salvia miltiorrhiza bh2-7 plants, recombinant expression of His-tagged enzyme in Escherichia coli strains Tuner (DE3) or Origami B (DE3); Salvia miltiorrhiza f. alba [Cui 2015]
- gene SmCPS2, phylogenetic analysis, recombinant expression of His-tagged enzyme in Escherichia coli strains Tuner (DE3) or Origami B (DE3); Salvia miltiorrhiza f. alba [Cui 2015]
- gene TPS-LAS, recombinant expression in Saccharomyces cerevisiae strain AM94, a yeast strain engineered for the production of isoprenoids, which contains three chromosomally integrated copies of a degradation stabilized variant of HMG2 and a heterozygous deletion of ERG9, and in strain AM204, each with or without coexpression of yeast protein Erg20p(F96C), a yeast FPP synthase, overview; Picea abies [Ignea 2015]
- Site-directed mutagenesis is carried out via PCR amplification with overlapping mutagenic primers, and the mutant genes verify by complete sequencing. The resulting wild type and mutant genes are then transferred via directional recombination to the T7-promoter and N-terminal 6xhis fusion expression vector pDEST17. Use of the pDEST17 vector results in a 25 amino acid residue linker between the 6 His-tag and the cloned protein.; Abies grandis [Zhou 2009]

Purification:
- AgAS is purified using Ni-NTA His-bind resin in batch mode; Abies grandis [Zhou 2009]
- recombinant His-tagged enzyme by nickel affinity chromatography from Escherichia coli strains Tuner (DE3) or Origami B (DE3); Salvia miltiorrhiza f. alba [Cui 2015]
- recombinant His-tagged enzyme from Escherichia coli by nickel affinity chromatography; Pinus banksiana, Pinus contorta [Hall 2013]

References:
[LeFever 1994] LeFever, R.E.; Vogel, B.S.; Croteau, R. Diterpenoid resin acid biosynthesis in conifers: enzymic cyclization of geranylgeranyl pyrophosphate to abietadiene, the precursor of abietic acid (1994), Arch. Biochem. Biophys., 313, 139-149.
[Ravn 1998] Ravn, M.M.; Coates, R.M.; Jetter, R.; Croteau, R.B. Stereospecific intramolecular proton transfer in the cyclization of geranylgeranyl diphosphate to (-)-abietadiene catalyzed by recombinant cyclase from grand fir (Abies grandis) (1998), Chem. Commun. (Camb.), 1998, 21-22.
[Ravn 2000] Ravn, M.M.; Coates, R.M.; Flory, J.E.; Peters, R.J.; Croteau, R. Stereochemistry of the cyclization-rearrangement of (+)-copalyl diphosphate to (-)-abietadiene catalyzed by recombinant abietadiene synthase from Abies grandis (2000), Org. Lett., 2, 573-576.
[Peters 2000] Peters, R.J.; Flory, J.E.; Jetter, R.; Ravn, M.M.; Lee, H.J.; Coates, R.M.; Croteau, R.B. Abietadiene synthase from grand fir (Abies grandis): characterization and mechanism of action of the "pseudomature" recombinant enzyme (2000), Biochemistry, 39, 15592-15602.
[Peters 2001] Peters, R.J.; Ravn, M.M.; Coates, R.M.; Croteau, R.B. Bifunctional abietadiene synthase: Free diffusive transfer of the (+)-copalyl diphosphate intermediate between two distinct active sites (2001), J. Am. Chem. Soc., 123, 8974-8978.
[Peters 2002a] Peters, R.J.; Croteau, R.B. Abietadiene synthase catalysis: conserved residues involved in protonation-initiated cyclization of geranylgeranyl diphosphate to (+)-copalyl diphosphate (2002), Biochemistry, 41, 1836-1842.
[Peters 2002b] Peters, R.J.; Croteau, R.B. Abietadiene synthase catalysis: mutational analysis of a prenyl diphosphate ionization-initiated cyclization and rearrangement (2002), Proc. Natl. Acad. Sci. USA, 99, 580-584.
[Ravn 2002] Ravn, M.M.; Peters, R.J.; Coates, R.M.; Croteau, R. Mechanism of abietadiene synthase catalysis: stereochemistry and stabilization of the cryptic pimarenyl carbocation intermediates (2002), J. Am. Chem. Soc., 124, 6998-7006.
[Peters 2003] Peters, R.J.; Carter, O.A.; Zhang, Y.; Matthews, B.W.; Croteau, R.B. Bifunctional abietadiene synthase: mutual structural dependence of the active sites for protonation-initiated and ionization-initiated cyclizations (2003), Biochemistry, 42, 2700-2707.
[Smith 1998] Smith, M.W.; Yamaguchi, S.; Ait-Ali, T.; Kamiya, Y. The first step of gibberellin biosynthesis in pumpkin is catalyzed by at least two copalyl diphosphate synthases encoded by differentially regulated genes (1998), Plant Physiol., 118, 1411-1419.
[Tudzynski 1998] Tudzynski, B.; Kawaide, H.; Kamiya, Y. Gibberellin biosynthesis in Gibberella fujikuroi: cloning and characterization of the copalyl diphosphate synthase gene (1998), Curr. Genet., 34, 234-240.
[Zhou 2009] Zhou, K.; Peters, R.J. Investigating the conservation pattern of a putative second terpene synthase divalent metal binding motif in plants (2009), Phytochemistry, 70, 366-369.
[Sugai 2011] Sugai, Y.; Ueno, Y.; Hayashi, K.; Oogami, S.; Toyomasu, T.; Matsumoto, S.; Natsume, M.; Nozaki, H.; Kawaide, H. Enzymatic (13)C labeling and multidimensional NMR analysis of miltiradiene synthesized by bifunctional diterpene cyclase in Selaginella moellendorffii (2011), J. Biol. Chem., 286, 42840-42847.
[Zerbe 2012] Zerbe, P.; Chiang, A.; Yuen, M.; Hamberger, B.; Hamberger, B.; Draper, J.A.; Britton, R.; Bohlmann, J. Bifunctional cis-abienol synthase from Abies balsamea discovered by transcriptome sequencing and its implications for diterpenoid fragrance production (2012), J. Biol. Chem., 287, 12121-12131.
[Hall 2013] Hall, D.; Zerbe, P.; Jancsik, S.; Quesada, A.; Dullat, H.; Madilao, L.; Yuen, M.; Bohlmann, J. Evolution of conifer diterpene synthases: diterpene resin acid biosynthesis in lodgepole pine and jack pine involves monofunctional and bifunctional diterpene synthases (2013), Plant Physiol., 161, 600-616.
[Brueckner 2014] Brueckner, K.; Bozic, D.; Manzano, D.; Papaefthimiou, D.; Pateraki, I.; Scheler, U.; Ferrer, A.; de Vos, R.C.; Kanellis, A.K.; Tissier, A. Characterization of two genes for the biosynthesis of abietane-type diterpenes in rosemary (Rosmarinus officinalis) glandular trichomes (2014), Phytochemistry, 101, 52-64 .
[Zerbe 2014] Zerbe, P.; Chiang, A.; Dullat, H.; ONeil-Johnson, M.; Starks, C.; Hamberger, B.; Bohlmann, J. Diterpene synthases of the biosynthetic system of medicinally active diterpenoids in Marrubium vulgare (2014), Plant J., 79, 914-927 .
[Cui 2015] Cui, G.; Duan, L.; Jin, B.; Qian, J.; Xue, Z.; Shen, G.; Snyder, J.H.; Song, J.; Chen, S.; Huang, L.; Peters, R.J.; Qi, X. Functional divergence of diterpene syntheses in the medicinal plant Salvia miltiorrhiza (2015), Plant Physiol., 169, 1607-1618 .
[Schulte 2018] Schulte, S.; Potter, K.C.; Lemke, C.; Peters, R.J. Catalytic bases and stereocontrol in Lamiaceae class II diterpene cyclases (2018), Biochemistry, 57, 3473-3479 .
[Li 2015] Li, Q.; Di, P.; Lu, W.; Zhang, L.; Chen, W. Bioinformatics analysis of copalyl diphosphate synthase in Salviae Miltiorrhizae Radix et Rhizoma (2015), Chin. Tradit. Herbal Drugs, 46, 887-894 .
[Gnanasekaran 2015] Gnanasekaran, T.; Vavitsas, K.; Andersen-Ranberg, J.; Nielsen, A.Z.; Olsen, C.E.; Hamberger, B.; Jensen, P.E. Heterologous expression of the isopimaric acid pathway in Nicotiana benthamiana and the effect of N-terminal modifications of the involved cytochrome P450 enzyme (2015), J. Biol. Eng., 9, 24 .
[Ignea 2015] Ignea, C.; Trikka, F.; Nikolaidis, A.; Georgantea, P.; Ioannou, E.; Loupassaki, S.; Kefalas, P.; Kanellis, A.; Roussis, V.; Makris, A.; Kampranis, S. Efficient diterpene production in yeast by engineering Erg20p into a geranylgeranyl diphosphate synthase (2015), Metab. Eng., 27, 65-75 .